RHEA:76447: L-aspartate + L-methionine + ATP = L-aspartyl-L-methionine + ADP + phosphate + H(+)

Left side:
- L-aspartate [L-aspartate(1−)]: CHEBI:29991; formula C4H6NO4, charge -1; SMILES [NH3+][C@@H](CC(=O)[O-])C(=O)[O-]
- L-methionine [L-methionine zwitterion]: CHEBI:57844; formula C5H11NO2S, charge 0; SMILES CSCC[C@H]([NH3+])C(=O)[O-]
- ATP [ATP(4−)]: CHEBI:30616; formula C10H12N5O13P3, charge -4; SMILES Nc1ncnc2c1ncn2[C@@H]1O[C@H](COP(=O)([O-])OP(=O)([O-])OP(=O)([O-])[O-])[C@@H](O)[C@H]1O
Right side:
- L-aspartyl-L-methionine [Asp-Met(1−)]: CHEBI:195235; formula C9H15N2O5S, charge -1; SMILES CSCC[C@H](NC(=O)[C@@H]([NH3+])CC(=O)[O-])C(=O)[O-]
- ADP [ADP(3−)]: CHEBI:456216; formula C10H12N5O10P2, charge -3; SMILES Nc1ncnc2c1ncn2[C@@H]1O[C@H](COP(=O)([O-])OP(=O)([O-])[O-])[C@@H](O)[C@H]1O
- phosphate [hydrogenphosphate]: CHEBI:43474; formula HO4P, charge -2; SMILES O=P([O-])([O-])O
- H(+) [hydron]: CHEBI:15378; formula H, charge 1; SMILES [H+]
Reaction SMILES (left to right): [NH3+][C@@H](CC(=O)[O-])C(=O)[O-].CSCC[C@H]([NH3+])C(=O)[O-].NC1=NC=NC2=C1N=CN2[C@@H]1O[C@H](COP(=O)([O-])OP(=O)([O-])OP(=O)([O-])[O-])[C@@H](O)[C@H]1O>>CSCC[C@H](NC(=O)[C@@H]([NH3+])CC(=O)[O-])C(=O)[O-].NC1=NC=NC2=C1N=CN2[C@@H]1O[C@H](COP(=O)([O-])OP(=O)([O-])[O-])[C@@H](O)[C@H]1O.O=P([O-])([O-])O.[H+]
Status: approved, chemically balanced.

Enzymes curated in Swiss-Prot (1 proteins, 1 organisms):
- Staphylococcus aureus (strain NCTC 8325 / PS 47): SAOUHSC_02373, L-aspartate--L-methionine ligase (Q2FWC5; experimental; PMID:35988643)

Literature: PMID:35988643
